MNXR160399: Formation of 1-Octadeca-Trienoylglycerophosphocholine, Sn1-Lpc (18:3, Delta 9, 12, 15) by Phospholipase A2

Reaction: phosphatidylcholine(1+) (MNXM726687) + H2O (WATER) = R total 2 position (MNXM739609) + 1-Octadeca-Trienoylglycerophosphocholine, Sn1-Lpc (18:3, Delta 9, 12, 15) (MNXM744812)
Not balanced or not checked.
Compounds:
- phosphatidylcholine(1+) (MNXM726687; chebi:49183), C10H19NO8P*2, charge 1, SMILES [*]C(=O)OCC(COP(=O)(O)OCC[N+](C)(C)C)OC([*])=O
- H2O (WATER; mnx:WATER), H2O, charge 0, SMILES [H]O[H]
- R total 2 position (MNXM739609; biggM:Rtotal2), CO2*, charge -1, SMILES [*]C(=O)[O-]
- 1-Octadeca-Trienoylglycerophosphocholine, Sn1-Lpc (18:3, Delta 9, 12, 15) (MNXM744812; biggM:pcholn183_hs), C26H49NO7P, charge 1, SMILES CC/C=C/C/C=C/C/C=C/CCCCCCCC(=O)OC[C@@H](O)COP(=O)(O)OCC[N+](C)(C)C

The same reaction in each source database:
- BiGG PCHOLN183_HSPLA2 (Formation of 1-Octadeca-Trienoylglycerophosphocholine, Sn1-Lpc (18:3, Delta 9, 12, 15) by Phospholipase A2): H+ + R total 2 position + 1-Octadeca-Trienoylglycerophosphocholine, Sn1-Lpc (18:3, Delta 9, 12, 15) = H2O H2O + Phosphatidylcholine (homo sapiens)
